SPRY2: innate immunity interactions
Curated in InnateDB. Organism: Homo sapiens.

AQP1 interacts with SPRY2 (physical association). two hybrid, PMID 25416956
ARNT interacts with SPRY2 (physical association; SPRY2 dna). chromatin immunoprecipitation assay, epithelial cell, hepatoma cell line, PMID 28196140
DNMT1 interacts with SPRY2 (physical association; SPRY2 dna). chromatin immunoprecipitation assay, epithelial cell, hepatoma cell line, PMID 28196140
GRB2 interacts with SPRY2 (physical association). anti tag coimmunoprecipitation, PMID 16893902; anti bait coimmunoprecipitation, epithelial cell, embryonic kidney cell line, PMID 16339969; affinity chromatography technology, PMID 17974561; affinity chromatography technology, PMID 17255109; affinity chromatography technology, PMID 15004239; affinity chromatography technology, PMID 16893902
RAF1 physically interacts with SPRY2 (physical interaction). coimmunoprecipitation, kidney cell line, PMID 12717443
SPRY2 interacts with SOS1 (physical association). anti bait coimmunoprecipitation, epithelial cell, embryonic kidney cell line, PMID 16339969
SPRY2 interacts with SPRY3 (physical association). anti tag coimmunoprecipitation, epithelial cell, embryonic kidney cell line, PMID 16339969
SPRY2 interacts with Spry1 (physical association). anti tag coimmunoprecipitation, epithelial cell, embryonic kidney cell line, PMID 16339969
SPRY2 interacts with Spry4 (physical association). anti tag coimmunoprecipitation, epithelial cell, embryonic kidney cell line, PMID 16339969
SPRY4 interacts with SPRY2 (physical association; SPRY4 as self, SPRY2 as self). anti tag coimmunoprecipitation, epithelial cell, embryonic kidney cell line, PMID 16339969; affinity chromatography technology, PMID 15004239